Reaction: H2O + N-Acetyl-alpha-D-glucosaminyl L-malate <-> Acetate + alpha-D-Glucosaminyl L-malate (SABIO-RK)

Bacillus anthracis: In linear amides (EC 3.5.1), bshB1 (Q81ST8). Source: Characterization of the N-acetyl-α-D-glucosaminyl l-malate synthase and deacetylase functions for bacillithiol biosynthesis in Bacillus anthracis  (PMID 20799687).
  - N-Acetyl-alpha-D-glucosaminyl L-malate + H2O => Acetate + alpha-D-Glucosaminyl L-malate; rate law Michaelis-Menten; recombinant; pH 7.5, 37 °C; kcat/Km(N-Acetyl-alpha-D-glucosaminyl L-malate) 2.6e+05 M^-1 s^-1, kcat 42 s^-1, Km(N-Acetyl-alpha-D-glucosaminyl L-malate) 0.00016 M, concentration(N-Acetyl-alpha-D-glucosaminyl L-malate) 0 to 0.002 M